all-trans-3-Hydroxyretinal (cpd19465) in ModelSEED biochemistry

formula C20H28O2, charge 0, mass 300.0; SMILES CC1=C(/C=C/C(C)=C/C=C/C(C)=C/C=O)C(C)(C)C[C@H](O)C1; InChIKey QPRQNCDEPWLQRO-ZCEAMUHZSA-N

Synonyms: (-)-(R)-all-trans-3-hydroxyretinal; (2E,4E,6E,8E)-9-[(4R)-4-hydroxy-2,6,6-trimethylcyclohex-1-en-1-yl]-3,7-dimethylnona-2,4,6,8-tetraenal; (3R)-all-trans-3-Hydroxyretinal

KEGG C18196; ChEBI 52228

Formed in:
- O2 + Zeaxanthin => 11-cis-3-Hydroxyretinal + all-trans-3-Hydroxyretinal (rxn40069, EC 1.13.11.65)
- O2 + 3beta-hydroxy-8'-apo-beta-carotenal => all-trans-3-Hydroxyretinal + (2E,4E,6E)-2,6-Dimethylocta-2,4,6-trienedial (rxn49770)